Distinct PI3K isoenzymes control specific cardiovascular processes
Phosphoinositide 3-kinase: friend and foe in cardiovascular disease. Alessandra Ghigo, et al. Front Pharmacol. 2015;6:169. PMC4534856, F1

Distinct PI3K isoenzymes control specific cardiovascular processes. Class I PI3Kγ is enriched in immune cells and primarily controls leukocyte infiltration in the myocardium and arteries, a key pathogenic event in both heart failure and atherosclerosis. Following receptor activation, PI3Kγ catalyzes the production of the lipid second messenger PIP3 which in turn promotes leukocyte migration and ROS production. On the other hand, cardiomyocyte PI3Kγ is a dual face enzyme which negatively regulates β-AR/cAMP signaling during the natural history of heart failure, via kinase-dependent and independent events. By serving as an A-kinase anchoring protein (AKAP), PI3Kγ tethers major PDE isoforms near their activator PKA. PI3Kγ-bound PKA phosphorylates and activates PDEs, which in turn shape discrete microdomains of cAMP/PKA action, ultimately depressing cardiac contractility. In physiological conditions, PI3Kγ lipid kinase activity is inhibited by PKA, but escapes PKA-mediated blockade in failing hearts where it critically contributes to PIP3-dependent β-AR internalization. Conversely, the other major cardiac PI3K isoform, PI3Kα, is engaged by RTKs and provides positive control of myocardial contractility and hypertrophy via the PIP3/Akt classical pathway in response to diverse stimuli, such as pressure overload and myocardial infarction. Class I PI3Kβ instead appears to function not only as a kinase downstream GPCRs and RTKs, but also as a scaffold protein, which associates with Rab5 within the Rab5-Vps34-Beclin complexes to activate cardiac autophagy. Finally, the recently characterized class II PI3K-C2α governs local PtdIns(3)P production and likely participates to endosomal trafficking within the cardiovascular system, through yet unexplored mechanisms.

Candidate Homo sapiens genes, from OCR of the figure and alias matching: NEURL1, AKT1, PDE8B, PDE8A, PIK3R5, AKT2, NMUR1, RAB5A, PDE9A, PDE4A, AKT3, PDE4B, PDE4C, PDE4D, PDE6A, PDE7A, IMMT, PDE11A, PDE1B, PDE6B, PDE2A, PDE3A, PDE3B, PIK3C3, PDE10A, PDE7B, PRKACG, PRKACA, SART3, PRKACB, PRKAR1A, PDE1A, PDE1C, PRKAR2B, PRKAR2A, PIK3R4, PDE6C, PRKAR1B
